Ywhaq (MGI:MGI:891963)
Organism: Mus musculus
Type: Gene Ontology causal activity model

Annotated activities:
- Ywhaq acts causally upstream of or within signal transduction [PMID 9211421]
- Ywhaq acts causally upstream of or within protein targeting [PMID 12446771]
- Ywhaq acts causally upstream of or within small GTPase-mediated signal transduction [PMID 9211421]
- Ywhaq has protein binding; input Bad [PMID 12944463]
- Ywhaq has protein binding; input Padi6 [PMID 18463355]
- Ywhaq has protein domain specific binding [PMID 12446771]
Other statements:
- Ywhaq (part of protein-containing complex) [PMID 22797923]